Relations of Homo sapiens GTF3C3 in Comparative Toxicogenomics Database, through Pathway Commons
Gene-to-gene relations here were derived automatically, often by joining two papers through a shared chemical. They need not mean that one gene acts on the other.

GTF3C3 has its state changed by AQP7 [PMID 11972053, 32406909]; AQP9 [PMID 11972053, 19341753, 32406909]; AS3MT [PMID 28537708, 32406909]; CTSL [PMID 23968587, 32406909]; GSTO1 [PMID 16930657, 32406909]; PNP [PMID 12928150, 19248796, 32406909]; SLCO1B1 [PMID 16479312, 32406909].
GTF3C3 is affected by FR900359 [PMID 37730182]; Resveratrol [PMID 23557933]; Salinomycin [PMID 19682730]; Vincristine [PMID 23649840]; acrylamide [PMID 28959563, 32763439]; all-trans-retinoic acid [PMID 33167477]; arsenite(3-) [PMID 32406909]; caffeine [PMID 35688186]; cobalt dichloride [PMID 19376846]; cyclosporin A [PMID 25562108]; dicrotophos [PMID 28302478]; formaldehyde [PMID 20655997]; methylmercury chloride [PMID 28001369]; ozone [PMID 35430440]; perfluorooctanoic acid [PMID 26879310]; ribonucleotide; temozolomide [PMID 31758290]; valproic acid [PMID 23179753, 25192806, 25979313, 27188386, 28001369].
GTF3C3 is in a complex with G3BP1.